MNXR193941: reaction in the MetaNetX namespace

Reaction: a 3-oxo-3-(1H-pyrrol-2-yl)propanoyl-[RedN] (MNXM1134742) + a [RedX protein]-L-cysteine (MNXM1134748) + CO2 (MNXM13) = a [RedX acyl-carrier protein]-(1H-pyrrole-2-carbonyl)-L-cysteine (MNXM1134749) + a malonyl-[RedN] (MNXM1134936) + H(+) (MNXM1)
Mass and charge balanced.
Compounds:
- a 3-oxo-3-(1H-pyrrol-2-yl)propanoyl-[RedN] (MNXM1134742; metacycM:ReN-3-oxo-3-1H-pyrrol-2-yl-propanoate), C21H30N4O10PS*2, charge -1, SMILES [*]N[C@@H](COP(=O)([O-])OCC(C)(C)[C@@H](O)C(=O)NCCC(=O)NCCSC(=O)CC(=O)C1=CC=CN1)C([*])=O
- a [RedX protein]-L-cysteine (MNXM1134748; metacycM:RedX-L-cysteine), C3H5NOS*2, charge 0, SMILES [*]N[C@@H](CS)C([*])=O
- CO2 (MNXM13; chebi:16526), CO2, charge 0, SMILES O=C=O
- a [RedX acyl-carrier protein]-(1H-pyrrole-2-carbonyl)-L-cysteine (MNXM1134749; metacycM:RedX-pyrrole-2-carboxylate), C8H8N2O2S*2, charge 0, SMILES [*]N[C@@H](CSC(=O)C1=CC=CN1)C([*])=O
- a malonyl-[RedN] (MNXM1134936; metacycM:malonyl-RedN), C17H26N3O11PS*2, charge -2, SMILES [*]N[C@@H](COP(=O)([O-])OCC(C)(C)[C@@H](O)C(=O)NCCC(=O)NCCSC(=O)CC(=O)[O-])C([*])=O
- H(+) (MNXM1; mnx:PROTON), H, charge 1, SMILES [H+]

The same reaction in each source database:
- MetaCyc RXN1A0-6112: a [RedX acyl-carrier protein]-(1H-pyrrole-2-carbonyl)-L-cysteine + a malonyl-[RedN] + H+ => a 3-oxo-3-(1H-pyrrol-2-yl)propanoyl-[RedN] + CO2 + a [RedX protein]-L-cysteine
